Curated chemical-gene interactions, Comparative Toxicogenomics Database
Organism: Oryzias latipes

The compound results in increased expression of mRNA:
- 1-SF, ABCD3, ACACA, ACOX3, ACTB, AHSG, ALDH7A1, ALDH8A1, ALDOA, ALDOB, ANTIPROT1, ANXA1, APOA1, APOB, APOE, AQP, ARRDC2, BCO2L, BHMT, C1GALT1LB, C1R, C3-1, C3-2, C4, C9, CALR, CBLNL, CEL, CELA3B, CFB, CFH, CFP, CHCHD4, CLK4, COQ9, COX2, CTSB, CTSC, CTSF, CXADR, CXCL12, CXCR3, CYP1B1, CYP1C2, CYP24A1, CYP3A, DAG1, DUSP4, EPD, ERP44, ETR1, F10, F13B, F2, FABP1, FAF2, FETUB, FGA, FGG, GAPDH, GBE1, GNRH2, GNRHR, HABP2, HCEB, HPX, HSD17B4, HSP40, IGFBP2, ITIH3, KLK1, KLKB1, MAT2A, MECR, MED4, MIOX, MMP, MRC1, MST1, NCKAP1L, NDC1, NFE2L2, NME4, OM-II, PCK1, PDIA5, PDK2, PPP1R3C, PRDX6, PTPA, PVALB, PYK, RBM5, RPS27A, RTN4RL2B, RXR, SDCBP, SELENOP2, SERPINA10, SIGLEC6, SLC22A4, SLC24A2, TAT, TF, TM9SF3, USP14, VMO1, VPS20, VTG1, VTN, ZIC1 (PMID 16267337)
- AHR1A, APOC1, C2, CYP1A, HAMP, MYCBP (PMID 15703262)
- AHR, AHRR, CXCL14, IL1B, OPGA (PMID 28077779)
- PTGS2 (PMID 20801906)

The compound results in decreased expression of mRNA:
- ACADM, ACTB, AHSG, APOA1, APOB, APOE, C2, C4B, CEL, CPB1, F13B, FGA, GAPDH, HAMP, HPX, MYCBP, ND1, PDYN, PLXNA2, PRSS1, TF (PMID 15703262)
- BGLAP, COL10A1, COL11A1, COL1A1A, COL2A1A, COL5A2, DKK3, DLX3, RUNX2, SFRP2, SOX9B, SP7, SPARC, SPP1 (PMID 28077779)

Effects on cell and tissue processes:
- the compound results in decreased embryonic skeletal system development, in Embryo, Nonmammalian, Spine (PMID 28077779)
- the compound results in decreased ossification, in Embryo, Nonmammalian, Spine (PMID 28077779)
- the compound results in decreased osteoblast differentiation, in Embryo, Nonmammalian, Spine (PMID 28077779)

Compound: Tetrachlorodibenzodioxin (MeSH D013749)
